Relations of Homo sapiens BCKDK in PhosphoSitePlus, through Pathway Commons

BCKDK has its phosphorylation controlled by SRC [PMID 32238881].